Organism: Homo sapiens

Steps (the source gives no order; links and order are inferred where one step's product is used by another):

Step 1: Complex assembly
Equation: EGF R/SRC + EGF [extracellular region] → EGF R/SRC/EGF
Where:
  EGF R/SRC = complex of SRC, ERBB1 (EGFR)
  EGF R/SRC/EGF = complex of SRC, ERBB1 (EGFR), EGF
Leads to: step 12, step 2

Step 2
Equation: SHC/GRB2/SOS-1 → SHC/GRB2/SOS-1 {active}
Catalysed by: EGF R/SRC/EGF
Where:
  SHC/GRB2/SOS-1 = complex of GRB2, SHC (SHC1), Sos1
  SHC/GRB2/SOS-1 {active} = complex of GRB2, SHC (SHC1), Sos1
Leads to: step 6

Step 3: Gene expression
Product: SPRY
Where:
  SPRY = any of sprouty homolog 2 (SPRY2), sprouty homolog 4 (SPRY4), sprouty homolog 3 (SPRY3), sprouty homolog 1 (SPRY1)
Leads to: step 4, step 11, step 12, step 6

Step 4
Equation: RASGAP (RASA1) → RASGAP (RASA1) {active}
Catalysed by: SPRY
Leads to: step 5

Step 5
Equation: RAS (HRAS) {active} + gtp → RAS (HRAS) + guanosine diphosphate
Catalysed by: RASGAP (RASA1) {active}
Leads to: step 6

Step 6
Equation: RAS (HRAS) + gtp → RAS (HRAS) {active} + guanosine diphosphate
Catalysed by: SHC/GRB2/SOS-1 {active}
Negative regulators: SPRY
Leads to: step 5, step 7

Step 7
Equation: RAF1 → RAF1 {active}
Catalysed by: RAS (HRAS) {active}
Leads to: step 8

Step 8
Equation: MEK2 (MAP2K2) + MEK1 (MAP2K1) → MEK1 (MAP2K1) {active} + MEK2 (MAP2K2) {active}
Catalysed by: RAF1 {active}
Leads to: step 9

Step 9
Equation: ERK1 (MAPK3) + ERK2 (MAPK1) → ERK1 (MAPK3) {active} [cytoplasm] + ERK2 (MAPK1) {active} [cytoplasm]
Catalysed by: MEK1 (MAP2K1) {active} | MEK2 (MAP2K2) {active}
Leads to: step 10

Step 10: Transport
Equation: ERK1 (MAPK3) {active} [cytoplasm] + ERK2 (MAPK1) {active} [cytoplasm] → ERK2 (MAPK1) {active} [nucleus] + ERK1 (MAPK3) {active} [nucleus]

Step 11: Transport with reaction
Equation: PTPB1 (PTPRB) → PTPB1 (PTPRB) {active} [cytoplasm]
Catalysed by: SPRY
Leads to: cell migration

Step 12
Equation: CBL → CBL {active}
Catalysed by: EGF R/SRC/EGF
Negative regulators: SPRY
Leads to: protein ubiquitination

Step 13
Equation: EGF/EGF R/ubiquitin → EGF/EGF R/ubiquitin (cytoplasm) [cytoplasm]
Where:
  EGF/EGF R/ubiquitin = complex of ERBB1 (EGFR), ubiquitin, EGF
  EGF/EGF R/ubiquitin (cytoplasm) = complex of ubiquitin, EGF, ERBB1 (EGFR)

Members (20): CBL, EGF, EGFR, GRB2, HRAS, MAP2K1, MAP2K2, MAPK1, MAPK3, PTPRB, RAF1, RASA1, SH3KBP1, SHC1, SOS1, SPRY1, SPRY2, SPRY3, SPRY4, SRC

Pathway: sprouty regulation of tyrosine kinase signals
BioCarta (as imported by the Pathway Interaction Database) sprypathway

Outcomes:
- protein ubiquitination: activated by: SH3BP1 (SH3KBP1)
- protein ubiquitination: activated by: END
- protein ubiquitination: activated by: CBL {active}
- protein ubiquitination: activated by: GRB2
- cell migration: negative regulators: PTPB1 (PTPRB) {active}
- degradation: negative regulators: chloroquine
- degradation: negative regulators: leupeptin